imm resp

Organism: Plasmodium falciparum 3D7
Source: Malaria Parasite Metabolic Pathways (MPMP)

Roles in the map and the genes that fill them:
- PF3D7_0621000
